Drug group: Alverine
KEGG drug group DG00049

Members:
* D07440  Alverine (INN)
* D02877  Alverine citrate (USAN)

Comment:
* ATC code: A03AX08
